NOS2 (nitric oxide synthase 2, inducible)
Signalling relations curated in SPIKE. Organism: Homo sapiens.

Upstream: ISGF3 activates (+) NOS2 by transcription regulation [Kleinert 1998, PMID 9776360]
Upstream: IRF1 activates (+) NOS2 by transcription regulation [Faure 1999, PMID 9988718]
Upstream: HIF-1 activates (+) NOS2 by transcription regulation [Hirota 2002, PMID 14517667]
Upstream: PPARG inhibits (-) NOS2 by transcription regulation. Together with CREBBP and SRC1 [Li 2000, PMID 10848596]
Upstream: STAT3 activates (+) NOS2 by transcription regulation [Lo 2005, PMID 15950906]
Upstream: TGFB1 inhibits (-) NOS2 by indirect [Lagadec 1999, PMID 10362813]
Upstream: AP-1_I activates (+) NOS2 by transcription regulation. A549 cells [Marks-Konczalik 1998, PMID 9712833]
Upstream: NFkB activates (+) NOS2 by transcription regulation. A549 cells [Marks-Konczalik 1998, PMID 9712833]